IL-7RA pathway mutations provide potential targets for acute lymphoblastic leukemia therapy
Therapeutic targeting of IL-7Rα signaling pathways in ALL treatment. Sarah D. Cramer, et al. Blood. 2016 Jul 28;128(4):473-478. PMC4965903, Figure 1

IL-7Rα pathway mutations provide potential targets for acute lymphoblastic leukemia therapy. In both T-ALL and BCP-ALL, mutations can occur at many points within the IL-7Rα signaling pathways (A). Aberrant signaling through these pathways offers multiple potential therapeutic targets (B).

Candidate Homo sapiens genes, from OCR of the figure and alias matching: TSLP, JAK2, PTEN, MTOR
